IFNA7: pathway-derived functional interactions
Reactome functional interaction network. Organism: Homo sapiens.

IFNA7 acts on [activation, catalysis, inhibition, same complex, shared input] IFNAR2, JAK1, STAT2.
IFNA7 acts on [catalysis, inhibition, same complex, shared input] IFNAR1, TYK2.
IFNA7 acts on and is acted on by [catalysis, shared input] IFNA1, IFNA10, IFNA14, IFNA16, IFNA17, IFNA2, IFNA21, IFNA4, IFNA5, IFNA6, IFNA8, IFNB1.
IFNA7 acts on and is inhibited (-) by [catalysis, inhibition, same complex, shared input] STAT1.
IFNA7 is acted on by [catalysis] PTPN1.
IFNA7 is functionally linked, without direction, to [catalysis, inhibition] PTPN11, PTPN6.
IFNA7 is functionally linked, without direction, to [same complex, same reaction, shared input] SOCS1, SOCS3.
IFNA7 is functionally linked, without direction, to [same reaction] FOS, JUN, NFATC1, NFATC2, NFATC3.
IFNA7 is inhibited by (-) [inhibition] RPS27A, UBA52, UBB, UBC.